Candidate Homo sapiens genes, from OCR of the figure and alias matching: HSD17B6, TXN, GLRX

Caption: Biotransformation of selenite and seleno-amino acids to selenide, selenoproteins and excretable metabolites. The reduction of selenite is facilitated by GSH, glutaredoxins, glutathione reductase and/or thioredoxin (Trx) and TrxR. It consumes reducing equivalents, NADPH. Selenate that is transported into cells by an anion transport mechanism (Jager et al. ), is also reduced to selenide, but the intracellular reduction of selenate to selenite is less efficient and not fully understood. Hydrogen selenide (HSe−) and methyl selenide (MeSe−) react with oxygen and thiols and complete the redox-cycle. Selenium can be incorporated specifically into selenoproteins via pathways from selenide and the synthesis of selenophosphate. Selenomethioneine can be converted to MeSe− or to selenocysteine via the transsulfuration pathway or unspecifically replace its sulfur analogue in proteins. Among excretory metabolites are selenosugars and at high doses dimethylselenide and trimethyl selenonium ion (TMSe+) (Alexander )
Paper: Treatment strategies in Alzheimer’s disease: a review with focus on selenium supplementation. Jan Aaseth, et al. Biometals. 2016;29(5):827-839. PMC5034004, Fig. 1
Pathway figure: Biotransformation of selenite and seleno-amino acids to selenide, selenoproteins and excretable metabolites
